One subsystem of iECABU_c1320, a genome-scale metabolic model of Escherichia coli ABU 83972: 49 reactions and 89 genes.

1. ATP synthase (four protons for one ATP) (periplasm), EC 3.6.3.14
   ADP [cytosol] + 4 H+ [periplasm] + Phosphate [cytosol] <-> ATP [cytosol] + H2O [cytosol] + 3 H+ [cytosol]
   Genes: ((atpF and atpE and atpB) and (atpC and atpD and atpG and atpA and atpH) and atpI) or ((atpF and atpE and atpB) and (atpC and atpD and atpG and atpA and atpH))
   MetaNetX MNXR96136

2. D-Carnitine-CoA Ligase
   ATP + CoA + D-Carnitine -> ADP + D-carnitinyl-CoA + Phosphate  (cytosol)
   Genes: caiC
   Rhea 30544, 30543; MetaNetX MNXR96901

3. Carnitine-CoA racemase, EC 5.1.1
   L-Carnitinyl-CoA <-> D-carnitinyl-CoA  (cytosol)
   Genes: caiD
   Rhea 30541, 30542; MetaNetX MNXR96896

4. Gamma-butyrobetainyl-CoA: carnitine CoA transferase, EC 2.8.3.21
   Gamma-butyrobetainyl-CoA + L-Carnitine <-> L-Carnitinyl-CoA + Gamma-butyrobetaine  (cytosol)
   Genes: caiB
   Rhea 28420, 28418; KEGG R10644; MetaNetX MNXR96894

5. Crotonobetainyl-CoA: carnitine CoA transferase, EC 2.8.3.21
   L-Carnitine + Crotonobetainyl-CoA <-> L-Carnitinyl-CoA + Crotonobetaine  (cytosol)
   Genes: caiB
   Rhea 28527, 28529; KEGG R10643; MetaNetX MNXR96899

6. Carnityl-CoA dehydratse, EC 4.2.1.149
   L-Carnitinyl-CoA <-> Crotonobetainyl-CoA + H2O  (cytosol)
   Genes: caiD
   Rhea 28339, 28341; KEGG R10675; MetaNetX MNXR96900

7. Crotonobetaine-CoA Ligase
   ATP + CoA + Crotonobetaine -> ADP + Crotonobetainyl-CoA + Phosphate  (cytosol)
   Genes: caiC
   Rhea 30081, 30079; MetaNetX MNXR96937

8. Carnitine-CoA Ligase
   ATP + CoA + L-Carnitine -> ADP + L-Carnitinyl-CoA + Phosphate  (cytosol)
   Genes: caiC
   MetaNetX MNXR96895

9. Formate dehydrogenase (quinone-8) (periplasm)
   Formate [periplasm] + 2 H+ [cytosol] + Ubiquinone-8 [cytosol] -> CO2 [periplasm] + H+ [periplasm] + Ubiquinol-8 [cytosol]
   Genes: (fdoI and fdoH and fdnG) or (fdnG and fdnH and fdnI)
   Rhea 29077, 29075; MetaNetX MNXR99478

10. Cytochrome oxidase bd (ubiquinol-8: 2 protons) (periplasm)
   2 H+ [cytosol] + 0.5 O2 [cytosol] + Ubiquinol-8 [cytosol] -> H2O [cytosol] + 2 H+ [periplasm] + Ubiquinone-8 [cytosol]
   Genes: appC and appB
   MetaNetX MNXR97031

11. Cytochrome oxidase bo3 (ubiquinol-8: 4 protons) (periplasm)
   4 H+ [cytosol] + 0.5 O2 [cytosol] + Ubiquinol-8 [cytosol] -> H2O [cytosol] + 4 H+ [periplasm] + Ubiquinone-8 [cytosol]
   Genes: cyoD and cyoC and cyoB and cyoA
   MetaNetX MNXR97036

12. Glycerol-3-phosphate dehydrogenase (ubiquinone-8)
   Glycerol 3-phosphate + Ubiquinone-8 -> Dihydroxyacetone phosphate + Ubiquinol-8  (cytosol)
   Genes: (glpA and glpB and glpC) or glpD
   Rhea 28753, 28752; MetaNetX MNXR99880

13. Glucose dehydrogenase (ubiquinone-8 as acceptor) (periplasm)
   D-Glucose [periplasm] + H2O [periplasm] + Ubiquinone-8 [cytosol] -> D-Gluconate [periplasm] + H+ [periplasm] + Ubiquinol-8 [cytosol]
   Genes: gcd or yliI
   MetaNetX MNXR100177

14. Hydrogenase (ubiquinone-8: 2 protons) (periplasm)
   Hydrogen [cytosol] + 2 H+ [cytosol] + Ubiquinone-8 [cytosol] -> 2 H+ [periplasm] + Ubiquinol-8 [cytosol]
   Genes: (hyaA and hyaB and hyaC) or (hybC and hybB and hybA and hybO) or (hycG and hycF and hycE and hycD and hycC and hycB)
   Rhea 29062, 29061; MetaNetX MNXR100753

15. L-Lactate dehydrogenase (ubiquinone), EC 1.1.2.3
   L-Lactate + Ubiquinone-8 -> Pyruvate + Ubiquinol-8  (cytosol)
   Genes: lldD or (ykgE and ykgF and ykgG)
   MetaNetX MNXR101273

16. Pyruvate oxidase
   H2O + Pyruvate + Ubiquinone-8 -> Acetate + CO2 + Ubiquinol-8  (cytosol)
   Genes: poxB
   Rhea 29168, 29170; MetaNetX MNXR103067

17. D-lactate dehydrogenase
   D-Lactate + Ubiquinone-8 -> Pyruvate + Ubiquinol-8  (cytosol)
   Genes: dld
   Rhea 29081, 29080; MetaNetX MNXR101039

18. NADH dehydrogenase (ubiquinone-8 & 3 protons) (periplasm), EC 1.6.5.3
   4 H+ [cytosol] + NADH [cytosol] + Ubiquinone-8 [cytosol] -> 3 H+ [periplasm] + NAD+ [cytosol] + Ubiquinol-8 [cytosol]
   Genes: nuoN and nuoM and nuoL and nuoK and nuoJ and nuoI and nuoH and nuoG and nuoF and nuoE and nuoC and nuoB and nuoA
   MetaNetX MNXR101864

19. NADH dehydrogenase (ubiquinone-8 )
   H+ + NADH + Ubiquinone-8 -> NAD+ + Ubiquinol-8  (cytosol)
   Genes: ndh
   Rhea 29109, 29107; MetaNetX MNXR101872

20. NADPH Quinone Reductase (Ubiquinone-8)
   H+ + NADPH + Ubiquinone-8 -> NADP+ + Ubiquinol-8  (cytosol)
   Genes: mdaB
   Rhea 29114, 29112; MetaNetX MNXR101891

21. NAD transhydrogenase, EC 1.6.1.3, 1.6.1.2, 1.6.1.1
   NAD+ + NADPH -> NADH + NADP+  (cytosol)
   Genes: sthA or (pntB and pntA)
   Rhea 11692, 11695; KEGG R00112; MetaNetX MNXR101898

22. Nitrate reductase (Ubiquinol-8) (periplasm)
   2 H+ [cytosol] + Nitrate [cytosol] + Ubiquinol-8 [cytosol] -> H2O [cytosol] + 2 H+ [periplasm] + Nitrite [cytosol] + Ubiquinone-8 [cytosol]
   Genes: (narV and narW and narH and narG) or (narG and narH and narJ and narI)
   Rhea 29149, 29148; MetaNetX MNXR101986

23. Nitrite Reductase (NADH), EC 1.7.1.4, 1.7.1.15
   5 H+ + 3 NADH + Nitrite -> 2 H2O + 3 NAD+ + Ammonium  (cytosol)
   Genes: nirB and nirD
   Rhea 24629, 24628; KEGG R00787; MetaNetX MNXR102062

24. Polyphosphate kinase
   ATP + Diphosphate <-> ADP + Inorganic triphosphate  (cytosol)
   Genes: ppk

25. Polyphosphate kinase
   ATP + Phosphate <-> ADP + Diphosphate  (cytosol)
   Genes: ppk

26. Quinol monooxygenase (Ubiquinol-8)
   2 O2 + Ubiquinol-8 -> 2 H+ + 2 Superoxide anion + Ubiquinone-8  (cytosol)
   Genes: ygiN
   Rhea 29176, 29178; MetaNetX MNXR103392

27. Succinate dehydrogenase (irreversible)
   Ubiquinone-8 + Succinate -> Fumarate + Ubiquinol-8  (cytosol)
   Genes: sdhC and sdhD and sdhA and sdhB
   Rhea 29190, 29189; MetaNetX MNXR99641

28. Thioredoxin reductase (NADPH), EC 1.8.1.9, 1.6.4.5
   H+ + NADPH + Oxidized thioredoxin -> NADP+ + Reduced thioredoxin  (cytosol)
   Genes: (trxA and trxB) or (trxB and trxC)
   KEGG R02016; MetaNetX MNXR104766

29. NAD(P) transhydrogenase (periplasm), EC 1.6.1.1
   2 H+ [periplasm] + NADH [cytosol] + NADP+ [cytosol] -> 2 H+ [cytosol] + NAD+ [cytosol] + NADPH [cytosol]
   Genes: pntB and pntA
   MetaNetX MNXR104805

30. Dimethyl sulfoxide reductase (Menaquinol 8)
   Dimethyl sulfoxide + Menaquinol 8 -> Dimethyl sulfide + H2O + Menaquinone 8  (cytosol)
   Genes: ynfE and ynfF and ynfG and ynfH
   Rhea 29206, 29203; MetaNetX MNXR97529

31. Formate Dehydrogenase (menaquinone-8) (periplasm)
   Formate [periplasm] + 2 H+ [cytosol] + Menaquinone 8 [cytosol] -> CO2 [periplasm] + H+ [periplasm] + Menaquinol 8 [cytosol]
   Genes: (fdnG and fdnH and fdnI) or (fdoI and fdoH and fdnG)
   MetaNetX MNXR99480

32. Cytochrome oxidase bd (menaquinol-8: 2 protons) (periplasm)
   2 H+ [cytosol] + Menaquinol 8 [cytosol] + 0.5 O2 [cytosol] -> H2O [cytosol] + 2 H+ [periplasm] + Menaquinone 8 [cytosol]
   Genes: appC and appB
   MetaNetX MNXR97032

33. Glycerol-3-phosphate dehydrogenase (menaquinone-8)
   Glycerol 3-phosphate + Menaquinone 8 -> Dihydroxyacetone phosphate + Menaquinol 8  (cytosol)
   Genes: glpA and glpB and glpC
   Rhea 29223, 29226; MetaNetX MNXR99881

34. Nitrate reductase (Menaquinol-8) (periplasm)
   2 H+ [cytosol] + Menaquinol 8 [cytosol] + Nitrate [cytosol] -> H2O [cytosol] + 2 H+ [periplasm] + Menaquinone 8 [cytosol] + Nitrite [cytosol]
   Genes: (narV and narW and narH and narG) or (narG and narH and narJ and narI)
   Rhea 29141, 29142; MetaNetX MNXR101988

35. Hydrogenase (menaquinone8: 2 protons) (periplasm)
   Hydrogen [cytosol] + 2 H+ [cytosol] + Menaquinone 8 [cytosol] -> 2 H+ [periplasm] + Menaquinol 8 [cytosol]
   Genes: (hyaA and hyaB and hyaC) or (hybC and hybB and hybA and hybO)
   Rhea 29052, 29051; MetaNetX MNXR100754

36. Quinol monooxygenase (menaquinol 8)
   Menaquinol 8 + 2 O2 -> 2 H+ + Menaquinone 8 + 2 Superoxide anion  (cytosol)
   Genes: ygiN
   Rhea 29186, 29184; MetaNetX MNXR103393

37. L-Lactate dehydrogenase (menaquinone), EC 1.1.2.3
   L-Lactate + Menaquinone 8 -> Menaquinol 8 + Pyruvate  (cytosol)
   Genes: lldD or (ykgE and ykgF and ykgG)
   MetaNetX MNXR101275

38. Trimethylamine N-oxide reductase (menaquinol 8)
   H+ + Menaquinol 8 + Trimethylamine N-oxide -> H2O + Menaquinone 8 + Trimethylamine  (cytosol)
   Genes: ynfE and ynfF and ynfG and ynfH
   Rhea 29281, 29282; MetaNetX MNXR104878

39. NADH dehydrogenase (menaquinone-8 & 0 protons)
   H+ + Menaquinone 8 + NADH -> Menaquinol 8 + NAD+  (cytosol)
   Genes: ndh
   Rhea 29243, 29246; MetaNetX MNXR101863

40. Trimethylamine N-oxide reductase (menaquinol 8) (periplasm)
   H+ [periplasm] + Menaquinol 8 [cytosol] + Trimethylamine N-oxide [periplasm] -> H2O [periplasm] + Menaquinone 8 [cytosol] + Trimethylamine [periplasm]
   Genes: torC and torA
   MetaNetX MNXR104879

41. NADH dehydrogenase (menaquinone-8 & 3 protons) (periplasm), EC 1.6.5.3
   4 H+ [cytosol] + Menaquinone 8 [cytosol] + NADH [cytosol] -> 3 H+ [periplasm] + Menaquinol 8 [cytosol] + NAD+ [cytosol]
   Genes: nuoN and nuoM and nuoL and nuoK and nuoJ and nuoI and nuoH and nuoG and nuoF and nuoE and nuoC and nuoB and nuoA
   MetaNetX MNXR101865

42. Dimethyl sulfoxide reductase (Menaquinol 8) (periplasm)
   Dimethyl sulfoxide [periplasm] + Menaquinol 8 [cytosol] -> Dimethyl sulfide [periplasm] + H2O [periplasm] + Menaquinone 8 [cytosol]
   MetaNetX MNXR97530

43. NADPH Quinone Reductase (Menaquinone-8)
   H+ + Menaquinone 8 + NADPH -> Menaquinol 8 + NADP+  (cytosol)
   Genes: mdaB
   Rhea 29116, 29115; MetaNetX MNXR101892

44. Glycerol-3-phosphate dehydrogenase (demethylmenaquinone-8), EC 1.1.99.5
   2-Demethylmenaquinone 8 + Glycerol 3-phosphate -> 2-Demethylmenaquinol 8 + Dihydroxyacetone phosphate  (cytosol)
   Genes: glpA and glpB and glpC
   MetaNetX MNXR99882

45. Trimethylamine N-oxide reductase (demethylmenaquinol 8) (periplasm)
   2-Demethylmenaquinol 8 [cytosol] + H+ [periplasm] + Trimethylamine N-oxide [periplasm] -> 2-Demethylmenaquinone 8 [cytosol] + H2O [periplasm] + Trimethylamine [periplasm]
   Genes: torC and torA
   MetaNetX MNXR104881

46. Hydrogenase (Demethylmenaquinone-8: 2 protons) (periplasm), EC 1.18.99.1
   2-Demethylmenaquinone 8 [cytosol] + Hydrogen [cytosol] + 2 H+ [cytosol] -> 2-Demethylmenaquinol 8 [cytosol] + 2 H+ [periplasm]
   Genes: (hyaA and hyaB and hyaC) or (hybC and hybB and hybA and hybO)
   MetaNetX MNXR100755

47. NADH dehydrogenase (demethylmenaquinone-8 & 3 protons) (periplasm), EC 1.6.5.3
   2-Demethylmenaquinone 8 [cytosol] + 4 H+ [cytosol] + NADH [cytosol] -> 2-Demethylmenaquinol 8 [cytosol] + 3 H+ [periplasm] + NAD+ [cytosol]
   Genes: nuoN and nuoM and nuoL and nuoK and nuoJ and nuoI and nuoH and nuoG and nuoF and nuoE and nuoC and nuoB and nuoA
   MetaNetX MNXR101866

48. NADH dehydrogenase (demethylmenaquinone-8 & 0 protons)
   2-Demethylmenaquinone 8 + H+ + NADH -> 2-Demethylmenaquinol 8 + NAD+  (cytosol)
   Genes: ndh
   Rhea 30509, 30510; MetaNetX MNXR101876

49. NADPH Quinone Reductase (2-Demethylmenaquinone-8)
   2-Demethylmenaquinone 8 + H+ + NADPH -> 2-Demethylmenaquinol 8 + NADP+  (cytosol)
   Genes: mdaB
   Rhea 30511, 30513; MetaNetX MNXR101893

Genes: atpF, atpE, atpB, atpC, atpD, atpG, atpA, atpH, atpI, caiD, caiB, caiC, ynfE, ynfF, ynfG, ynfH, fdoI, fdoH, fdnG, fdnH, fdnI, appC, appB, cyoD, cyoC, cyoB, cyoA, glpA, glpB, glpC, glpD, gcd, yliI, hyaA, hyaB, hyaC, hybC, hybB, hybA, hybO, hycG, hycF, hycE, hycD, hycC, hycB, lldD, ykgE, ykgF, ykgG, dld, ndh, nuoN, nuoM, nuoL, nuoK, nuoJ, nuoI, nuoH, nuoG, nuoF, nuoE, nuoC, nuoB, nuoA, mdaB, sthA, pntB, pntA, nirB, nirD, narV, narW, narH, narG, narJ, narI, poxB, ppk, ygiN, sdhC, sdhD, sdhA, sdhB, torC, torA, trxA, trxB, trxC

Subsystem: Oxidative Phosphorylation